Modeling defective interfering virus therapy for AIDS: conditions for DIV survival (CellML model, repository ModelEngineering/ExplorerSB)

Publication: PMID 7881191

This CellML model has been built from the differential expressions in Nelson and Perelson's 1995 paper for the initial model without DIV interference (equations 1-10). This file is known to run in OpenCell and COR, and uses the parameters values in Tables 1, 2, and 3 of the paper. One of the units (for the variable theta) has been changed from micro_L (in the paper), to per_micro_L, to be dimensionally consistent. Parameters in years are represented in day equivalents. The CellML model simulation will replicate the graph traces in figure 2 of the paper. Note that in the paper, some figures are scaled logarithmically.
ABSTRACT: The administration of a genetically engineered defective interfering virus (DIV) that interferes with HIV-1 replication has been proposed as a therapy for HIV-1 infection and AIDS. The proposed interfering virus, which is designed to superinfect HIV-1 infected cells, carries ribozymes that cleave conserved regions in HIV-1 RNA that code for the viral envelope protein. Thus DIV infection of HIV-1 infected cells should reduce or eliminate viral production by these cells. The success of this therapeutic strategy will depend both on the intercellular interaction of DIV and HIV-1, and on the overall dynamics of virus and T cells in the body. To study these dynamical issues, we have constructed a mathematical model of the interaction of HIV-1, DIV, and CD4+ cells in vivo. The results of both mathematical analysis and numerical simulation indicate that survival of the engineered DIV purely on a peripheral blood HIV-1 infection is unlikely. However, analytical results indicate that DIV might well survive on HIV-1 infected CD4+ cells in lymphoid organs such as lymph nodes and spleen, or on other HIV-1 infected cells in these organs.
The original paper reference is cited below:
Modeling defective interfering virus therapy for AIDS: conditions for DIV survival, Nelson G, Perelson A, 1995, Mathematical Biosciences, 125, 127-153. PubMed ID: 7881191

Component uninfected_CD4
  values: mu_T = 0.02 per day, r = 0.03 per day, T_max = 1500 per micro L, s_0 = 10 per micro L day, theta = 1 per micro L, T = 1000 per micro L
  d(T)/dtime = s_V - mu_T * T + r * T * (1 - (T + T_1) / T_max) - k_1 * V * T - k_1_ * V_ * T
  s_V = s_0 * theta / (theta + V)
Component latently_infected_CD4
  values: k_2 = 0.017 per day, T_1 = 0 per micro L
  d(T_1)/dtime = k_1 * V * T + k_1_ * V_ * T - mu_T * T_1 - k_2 * T_1
Component actively_infected_CD4
  values: k_1D = 2.4e-06 micro L per day, mu_b = 0.24 per day, T_2 = 0 per micro L
  d(T_2)/dtime = k_2 * T_1 - k_1D * D * T_2 - mu_b * T_2
Component actively_coinfected_CD4
  values: k_s = 0.24 per day, mu_bD = 0.17 per day, T_D2 = 0 per micro L
  d(T_D2)/dtime = k_1D * D * T_2 - k_s * T_D2 - mu_bD * T_D2
Component stably_coinfected_CD4
  values: mu_TD = 0.02 per day, T_D1 = 0 per micro L
  d(T_D1)/dtime = k_s * T_D2 - mu_TD * T_D1
Component DIV
  values: mu_D = 2.4 per day, D = 0 per micro L
  d(D)/dtime = N_D_t * mu_bD * T_D2 + pi_D_t * T_D1 - mu_D * D
  N_D_t = 0.2 * N_t
  pi_D_t = 0.3 * mu_b * N_t
Component HIV1
  values: k_1 = 2.4e-05 micro L per day, mu_V = 2.4 per day, V = 0.001 per micro L
  d(V)/dtime = N_t * mu_b * T_2 + N_2_t * mu_bD * T_D2 - k_1 * V * T - mu_V * V
  N_2_t = 0.6 * N_t
Component hybrid_HIV1
  values: k_1_ = 2.4e-06 micro L per day, V_ = 0 per micro L
  d(V_)/dtime = N_t_ * mu_bD * T_D2 + pi_t_ * T_D1 - mu_V * V_ - k_1_ * T * V_
  N_t_ = 0.2 * N_t
  pi_t_ = 0.1 * mu_b * N_t
Component production_function
  values: N_0 = 300, gamma = 25, t_c = 7305 day
  N_t = N_0 * (1 + gamma * time^2 / (time^2 + t_c^2))
Component cell_population
  T_tot = T + T_1 + T_2